Pathway figure: Curcumin as a Potential Treatment for COVID-19
Paper: Curcumin as a Potential Treatment for COVID-19. Bruna A. C. Rattis, et al. Front Pharmacol. 2021;12:675287. PMC8138567, F2
Possible Homo sapiens genes, matched automatically to the figure's text: ACE2, TMPRSS2, EGFR, ADAM17, MTOR, STAT3
Possible Mus musculus genes, matched automatically to the figure's text: Ace2, Tmprss2, Egfr, Adam17, Mtor, Stat3

Caption: Potential curcumin targets as antiviral and anti-inflammatory in SARS-CoV-2 infection. The first antiviral effect of curcumin against SARS-CoV-2 is its potential for preventing the binding of viral S protein to the ACE2 receptor and initiate the host cell infection process (1). After penetrating the host cell via endosomes, the virus begins the replication process that requires an acid endosomal environment to initiate the proteolytic process of viral proteins and subsequent release to the external environment. Curcumin acts by inhibiting the Endosomal acidification (2) and processing of the viral proteins (Mpro), necessary for viral release (3,4). Further, the inhibition of ACE mediated by curcumin (5) prevents the increase of Ang II levels. Curcumin inhibits NF-κB (6) through the inhibition of different pathways. The binding of PAMPs, DAMPs, and cytokines that leads to IkB phosphorylation and proteasomal degradation is one of those pathways that cause NF-κB activation. Curcumin prevents both IkB phosphorylation and p65 subunit from the NF-κB (8), which consequently prevents NF-κB activation. The activation of ADAM17 by the AngII-ATR1 axis promotes the interaction between EGF and EGFR receptor, which promotes the activation of the PI3K/AKT/mTOR axis resulting in NF-κB activation. Curcumin acts as a potential inhibitor for mTOR (9), preventing the NF-κB pathway activation. ADAM17-mediated signaling also triggers the release of soluble interleukin 6-receptor, forming a complex with IL-6 (sIL-6R-IL-6) that binds to glycoprotein gp130. This complex binding (sIL-6R-IL-6+gp130) activates the signal transduction pathways responsible to induce the activators of transcription 3 (STAT3). Activation of STAT3 results in activation of NF-κB, which can be prevented by the curcumin (10). The NF-κB activation induces a protein complex formation, knowns as inflammasome, which can lead to cell death through pyroptosis, a pathway to cell death mediated by the activation of caspase-1. However, curcumin can cause the inhibition of inflammasome formation (11) by the inhibition of NF-κB. Abbreviations: TMPRSS2, transmembrane protease, serine 2; ACE1, angiotensin-converting enzyme 1; ACE2, angiotensin-converting enzyme 2; Mpro, main protease; PAMPs, pathogen-associated molecular pattern; DAMPs, damage-associated molecular patterns; ANG I, angiotensin I; Ang II, angiotensin II; ATR1, angiotensin II (AII) receptor 1; ADAM17, a disintegrin and metalloproteinase 17; EGF, epidermal growth factor; EGFR, epidermal growth factor receptor; IL-6R, interleukin 6 receptor; sIL-6R, soluble Interleukin 6 receptor; gp130, glycoprotein 130; PI3K, phosphoinositide 3-kinase; AKT, protein kinase B; mTOR, mammalian target of rapamycin; STAT3, signal transducers and activators of transcription; NF-κB, factor nuclear kappa B.
